Relations of Homo sapiens TYRO3 in PhosphoSitePlus, through Pathway Commons

TYRO3 controls phosphorylation of AKT1 [PMID 8978681, 9228007, 9445477, 9690513, 10400692, 10601311 and 495 more]; MLKL [PMID 31230815].